AP4M1
Organism: Homo sapiens

Complexes listed under this subunit:
- AP4 adaptor complex: AP4M1, AP4E1, AP4S1, AP4B1 [CORUM, Compleat, ComplexPortal, hu.MAP; PMID 23167973, 14755292, 10611976, 10436028]